angiotensin-(1-7) + H2O = angiotensin-(1-5) + L-histidyl-L-proline
Rhea reaction RHEA:63552

Left side:
- angiotensin-(1-7) [Ile5-angiotensin II (1-7) dizwitterion]: CHEBI:58922; formula C41H62N12O11, charge 0; SMILES CC[C@H](C)[C@H](NC(=O)[C@H](Cc1ccc(O)cc1)NC(=O)[C@@H](NC(=O)[C@H](CCCNC(N)=[NH2+])NC(=O)[C@@H]([NH3+])CC(=O)[O-])C(C)C)C(=O)N[C@@H](Cc1cnc[nH]1)C(=O)N1CCC[C@H]1C(=O)[O-]
- H2O [water]: CHEBI:15377; formula H2O, charge 0; SMILES O
Right side:
- angiotensin-(1-5) [angiotensin-(1-5) dizwitterion]: CHEBI:147375; formula C30H48N8O9, charge 0; SMILES CC[C@H](C)[C@H](NC(=O)[C@H](Cc1ccc(O)cc1)NC(=O)[C@@H](NC(=O)[C@H](CCCNC(N)=[NH2+])NC(=O)[C@@H]([NH3+])CC(=O)[O-])C(C)C)C(=O)[O-]
- L-histidyl-L-proline [His-Pro zwitterion]: CHEBI:147379; formula C11H16N4O3, charge 0; SMILES [NH3+][C@@H](Cc1c[nH]cn1)C(=O)N1CCC[C@H]1C(=O)[O-]
Reaction SMILES (left to right): CC[C@H](C)[C@H](NC(=O)[C@H](CC1=CC=C(O)C=C1)NC(=O)[C@@H](NC(=O)[C@H](CCCNC(N)=[NH2+])NC(=O)[C@@H]([NH3+])CC(=O)[O-])C(C)C)C(=O)N[C@@H](CC1=CN=CN1)C(=O)N1CCC[C@H]1C(=O)[O-].[H]O[H]>>CC[C@H](C)[C@H](NC(=O)[C@H](CC1=CC=C(O)C=C1)NC(=O)[C@@H](NC(=O)[C@H](CCCNC(N)=[NH2+])NC(=O)[C@@H]([NH3+])CC(=O)[O-])C(C)C)C(=O)[O-].[NH3+][C@@H](CC1=CNC=N1)C(=O)N1CCC[C@H]1C(=O)[O-]
Status: approved, chemically balanced.

Literature: PMID:10969042
